isoflavone 3'-hydroxylase
Rhea reaction RHEA:22960

Enzyme classification: EC 1.14.14.88, isoflavone 3'-hydroxylase
Equation: formononetin + reduced [NADPH--hemoprotein reductase] + O2 = calycosin + oxidized [NADPH--hemoprotein reductase] + H2O + H(+)
Participants:
- formononetin [formononetin(1−)]: CHEBI:77688; formula C16H11O4, charge -1; SMILES COc1ccc(-c2coc3cc([O-])ccc3c2=O)cc1
- reduced [NADPH--hemoprotein reductase]: GENERIC:11964; reactive part FMNH2 (CHEBI:57618)
- O2 [dioxygen]: CHEBI:15379; formula O2, charge 0; SMILES O=O
- calycosin [calycosin(1−)]: CHEBI:77992; formula C16H11O5, charge -1; SMILES COc1ccc(-c2coc3cc([O-])ccc3c2=O)cc1O
- oxidized [NADPH--hemoprotein reductase]: GENERIC:11965; reactive part FMN (CHEBI:58210)
- H2O [water]: CHEBI:15377; formula H2O, charge 0; SMILES O
- H(+) [hydron]: CHEBI:15378; formula H, charge 1; SMILES [H+]
Reaction SMILES (left to right): COC1=CC=C(/C2=C/OC3=CC([O-])=CC=C3C2=O)C=C1.CC1=C(C)C=C2C(=C1)NC1=C(NC(=O)NC1=O)N2C[C@H](O)[C@H](O)[C@H](O)COP(=O)([O-])[O-].O=O>>COC1=C(O)C=C(C2=COC3=C(C=CC([O-])=C3)C2=O)C=C1.CC1=C(C)C=C2C(=C1)/N=C1/C(=O)[N-]C(=O)N=C1N2C[C@H](O)[C@H](O)[C@H](O)COP(=O)([O-])[O-].[H]O[H].[H+]
Status: approved, chemically balanced.
Gene Ontology function: GO:0048000 isoflavone 3'-hydroxylase activity
Cross-references: MetaCyc RXN-3762; KEGG R03006
Comment: Published in: Hinderer, W., Flentje, U. and Barz, W. Microsomal isoflavone 2′-hydroxylases and 3′-hydroxylases from chickpea (Cicer arietinum L) cell-suspensions induced for pterocarpan phytoalexin formation. FEBS Lett. 214 (1987) 101–106.

Enzymes curated in Swiss-Prot (1 proteins, 1 organisms):
- Medicago truncatula (Barrel medic) (Medicago tribuloides): CYP81E9, Isoflavone 3'-hydroxylase (Q6WNQ9; experimental; PMID:14617078)

Literature: PMID:14617078
